Organism: Homo sapiens
Modification: ubiquitination

Substrates and sites (the sources may list a subunit or partner of the modifying enzyme):
- RIGI: Lys907 [SIGNOR; PMID 19017631]; Lys909 [SIGNOR; PMID 19017631]

Enzyme: RNF135
Protein name: E3 ubiquitin-protein ligase RNF135